CD47 (CD47 molecule)
Homo sapiens, PhosphoSitePlus regulatory sites

Protein type: Membrane protein, integral; Membrane protein, multi-pass; Motility/polarity/chemotaxis
UniProt: Q08722

Modified sites with a known effect (1):
- Y288 phosphorylation: AQLLGLVyMKFVASN | domain CD47; TM | function: protein stabilization; molecular association, regulation; ubiquitination | process: carcinogenesis, induced | protein binding: TRIM21 (disrupted) | note: inhibits polyubiquitination of itself | PMID 37541303
